An enzyme

Reaction:
an alcohol + NAD(P)+ = an aldehyde + NAD(P)H + H+

Reactions in KEGG:
Primary alcohol + NAD+ <=> Aldehyde + NADH + H+ (R00623)
Ethanol + NAD+ <=> Acetaldehyde + NADH + H+ (R00754)
Primary alcohol + NADP+ <=> Aldehyde + NADPH + H+ (R00625)
Ethanol + NADP+ <=> Acetaldehyde + NADPH + H+ (R00746)
Alcohol + NADP+ <=> Aldehyde + NADPH + H+ (R07328)
Alcohol + NAD+ <=> Aldehyde + NADH + H+ (R07326)

Substrates:
alcohol; NAD+; NADP+

Products:
aldehyde; NADH; NADPH; H+

This enzyme is alcohol dehydrogenase [NAD(P)+].
EC 1.1.1.71
Class: Oxidoreductases > Acting on the CH-OH group of donors > With NAD+ or NADP+ as acceptor
Systematic name: alcohol:NAD(P)+ oxidoreductase
Also called: retinal reductase (ambiguous); aldehyde reductase (NADPH/NADH); alcohol dehydrogenase [NAD(P)]

Comment:
Reduces aliphatic aldehydes of carbon chain length from 2 to 14, with greatest activity on C4, C6 and C8 aldehydes; also reduces retinal to retinol.

History:
EC 1.1.1.71 created 1972

References:
Fidge NH and Goodman DS. The enzymatic reducation of retinal to retinol in rat intestine. J Biol Chem 243:4372-9 (1968) PMID:4300551
